Succinate dehydrogenase, inhibited leads to Increase, Mitochondrial dysfunction
Key event relationship 3554, AOP-Wiki
Upstream event: Succinate dehydrogenase, inhibited
Downstream event: Increase, Mitochondrial dysfunction

Part of:
- Inhibition of the mitochondrial complex II of nigro-striatal neurons leads to parkinsonian motor deficits (AOP 588)